Increased premature meiotic initiation in fetal male germ cells
Key event 1889, AOP-Wiki

Level of organisation: Cellular
Upstream events: Increased all-trans retinoic acid concentration; Increased, Retinoic Acid Receptor Activation
Downstream events: Decrease (loss of) fetal male germ cells
Taxa (evidence): Vertebrates, human, mouse, rat (high)
Life stages: Foetal (moderate)
Sex: Male (high)

Part of:
- Inhibition of CYP26B1 activity in fetal testis leading to reduced fertility (AOP 400, as key event)

How it works:
Male germ cell fate, fetal life
In male mammals, the XY germ cells initially proliferate during early stages of fetal testis differentiation, then enter a stage of mitotic arrest. Once in this G0/G1 cell cycle phase, the germ cells gradually stop expressing several pluripotency markers and start expressing genes considered characteristic of male germ cell differentiation (Spiller & Bowles, 2019). The mitotically arrested germ cells, now referred to as pro-spermatogonia (McCarrey, 2013), remain quiescent until after birth (McLaren, 1984).
Premature meiosis as Key Event
Germ cells in developing testis enter cell cycle quiescence during fetal life; i.e. they must avoid entering meiosis as germ cells do in the fetal ovary. In the ovaries, germ cell meiosis is initiated by the presence of all-trans retinoic acid (atRA) which induces expression of key pre-meiotic gene Stra8 (Bowles et al, 2006; Koubova et al, 2006). In the testes, atRA is degraded by the CYP26B1 enzyme, and therefore germ cells do not express Stra8 and do not enter meiosis (Bowles et al, 2006; Koubova et al, 2006; MacLean et al, 2007; Spiller et al, 2017; Trautmann et al, 2008). It is not yet clear how atRA concentrations are controlled in the human fetal testis. Regardless, there is evidence that the presence of atRA during human fetal testis development is detrimental to germ cell development (Jørgensen et al, 2015).

How it is measured or detected:
There are no OECD validated assays for measuring meiotic initiation.
Meiotic factors, such as Stra8, Sycp3, gH2AX mRNA and protein levels can be measured using various probes and antibodies that are commercially available eg. (Bowles et al, 2006).
Indirect measurements in animal models can be performed using the Stra8 promoter element driving expression of reporter protein GFP (Feng et al, 2021). This reporter assay can detect the presence (GFP) or absence (GFP negative) of Stra8 induction in a semi-quantitative manner.

Taxonomic applicability:
Fetal male germ cells must enter cell cycle quiescence (G0/G1 arrest) during fetal life and premature meiosis in gonocytes leads to their removal/death (Spiller et al, 2017). This process is conserved between mice, rats and humans.

References:
Bowles J, Feng CW, Spiller CM, Davidson TL, Jackson A, Koopman P (2010) FGF9 suppresses meiosis and promotes male germ cell fate in mice. Dev Cell 19: 440-449
Bowles J, Knight D, Smith C, Wilhelm D, Richman J, Mamiya S, Yashiro K, Chawengsaksophak K, Wilson MJ, Rossant J, Hamada H, Koopman P (2006) Retinoid signaling determines germ cell fate in mice. Science 312: 596-600
Feng CW, Burnet G, Spiller CM, Cheung FKM, Chawengsaksophak K, Koopman P, Bowles J (2021) Identification of regulatory elements required for Stra8 expression in fetal ovarian germ cells of the mouse. Development 148: dev194977
Jørgensen A, Nielsen JE, Perlman S, Lundvall L, Mitchell RT, Juul A, Rajpert-De Meyts E (2015) Ex vivo culture of human fetal gonads: manipulation of meiosis signalling by retinoic acid treatment disrupts testis development. Hum Reprod 30: 2351-2363
Koubova J, Menke DB, Zhou Q, Capel B, Griswold MD, Page DC (2006) Retinoic acid regulates sex-specific timing of meiotic initiation in mice. Proc Natl Acad Sci U S A 103: 2474-2479
MacLean G, Li H, Metzger D, Chambon P, Petkovich M (2007) Apoptotic extinction of germ cells in testes of Cyp26b1 knockout mice. Endocrinology 148: 4560-4567
McCarrey JR (2013) Toward a more precise and informative nomenclature describing fetal and neonatal male germ cells in rodents. Biol Reprod 89: 47
McLaren A (1984) Meiosis and differentiation of mouse germ cells. Symp Soc Exp Biol 38: 7-23
Spiller C, Bowles J (2019) Sexually dimorphic germ cell identity in mammals. Curr Top Dev Biol 134: 252-288
Spiller C, Koopman P, Bowles J (2017) Sex Determination in the Mammalian Germline. Annu Rev Genet 51: 265-285
Trautmann E, Guerquin MJ, Duquenne C, Lahaye JB, Habert R, Livera G (2008) Retinoic acid prevents germ cell mitotic arrest in mouse fetal testes. Cell Cycle 7: 656-664